# Bisoprolol
KEGG compound C06852

## Properties
  Formula: C18H31NO4
  Exact mass: 325.2253
  Mol weight: 325.44

## Comment
  Same as: D02342

## Cross-references
  CAS: 66722-44-9
  PubChem: 9070
  ChEBI: 3127
  NIKKAJI: J32.485J
